TRPM4
Class: voltage-gated ion channel
Family: Transient Receptor Potential channels (TRP)
Genes: human TRPM4; mouse Trpm4; rat Trpm4

Ligands:
Endogenous: Ca2+ (activator, agonist, non-selective; pEC50 3.9-6.3; human; PMID 15590641, 16424899, 16407466, 15331675)
Endogenous: PIP2 (activator, agonist; pEC50 5.3; human; PMID 16424899)
Endogenous: PIP2 (activator, agonist; pEC50 5.2; mouse; PMID 16186107)
Endogenous: ATP (channel blocker, antagonist; pIC50 6.1; mouse; PMID 15670874)
Endogenous: ATP (channel blocker, antagonist; pIC50 5.8; human; PMID 14758478)
Endogenous: ADP (gating inhibitor, antagonist; pIC50 5.7; human; PMID 14758478)
Endogenous: ATP (gating inhibitor, antagonist; pIC50 4.9; human; PMID 14758478)
Endogenous: adenosine 5'-monophosphate (gating inhibitor, antagonist; pIC50 4.7; human; PMID 14758478)
Approved drug: adenosine (channel blocker, non-selective; pIC50 3.2; human)
Approved drug: meclofenamic acid (channel blocker; pIC50 5.5; human; PMID 35822895)
Approved drug: clotrimazole (gating inhibitor, antagonist, non-selective; human)
Approved drug: flufenamic acid (gating inhibitor, antagonist, non-selective; pIC50 5.6; mouse; PMID 15670874)
BTP2 (activator, agonist, non-selective; pEC50 8.1; human; PMID 16407466)
decavanadate (activator, agonist, non-selective; pEC50 5.7; human; PMID 15331675)
9-phenanthrol (channel blocker, non-selective; pIC50 4.6-4.8; human; PMID 18297105)
CBA (channel blocker, antagonist; pIC50 5.7; human; PMID 29579323)
IBA (channel blocker; pIC50 6.8; human)
LBA (channel blocker; pIC50 5.8; human; PMID 34771564)
NBA (channel blocker; pIC50 6.4; human; PMID 34771564)
spermine (channel blocker, antagonist, non-selective; pIC50 4.2; human; PMID 14758478)
spermine (channel blocker, antagonist; pIC50 4.5; mouse; PMID 15670874)
AMP-PNP (gating inhibitor, antagonist; pIC50 4.7; human; PMID 14758478)
CBA (gating inhibitor; pIC50 5.8; human; PMID 29579323)
NBA (gating inhibitor; pIC50 6.4; human; PMID 29579323)
PBA (gating inhibitor; pIC50 6.8; human; PMID 41968916)

Rank order of potency: Intracellular nucleotides including ATP, ADP, adenosine 5'-monophosphate and AMP-PNP with an IC50 range of 1.3-1.9 μM|Membrane depolarization (V½ = -20 mV to + 60 mV dependent upon conditions) in the presence of elevated [Ca2+]i, heat (Q10 = 8.5 @ +25 mV between 15 and 25°C) (Human)
Rank order of potency: Intracellular nucleotides including ATP, ADP, adenosine 5'-monophosphate and AMP-PNP with an IC50 range of 1.3-1.9 μM|Membrane depolarization (V½ = -20 mV to + 60 mV dependent upon conditions) in the presence of elevated [Ca2+]i, heat (Q10 = 8.5 @ +25 mV between 15 and 25°C) (Mouse)